Automatic matches of the figure's words to Homo sapiens gene names (unchecked): GNAT1, GNAS, PLCD1, PLCG1, PRKAR1B, PRKAR2A, GNAQ, PLCB4, GNAI1, PLCG2, GNAI3, PLCZ1, PRKAR1A, PLCD4, VIPR1, GNAO1, GNA14, PRKACB, GRIA1, GNAL, PLCB2, CAMK2B, PLCE1, GNA11, GNAT2, PRKACG, PRKACA, PLCB1, GNAI2, GNA15, GNAT3, PLCD3, GNAZ, PRKAR2B, PLCB3

Caption: A mechanism for postsynaptically expressed PACAP-induced synaptic enhancements in the BLA–CeL projections. PACAP binding to Gαq and Gαs-coupled VAPC1 receptors resulted in release of Ca2+ from InsP3-sensitive stores with subsequent activation of CaMKII kinase and activation of cAMP/PKA signaling pathway, respectively. This was associated with increased targeting of GluR1 subunit-containing AMPA receptors to the sites of synaptic transmission, thus enhancing the efficacy of glutamatergic synaptic transmission in the BLA–CeL projections.
Paper: Pituitary Adenylate Cyclase-Activating Polypeptide Induces Postsynaptically Expressed Potentiation in the Intra-amygdala Circuit. Jun-Hyeong Cho, et al. J Neurosci. 2012 Oct 10;32(41):14165-14177. PMC3490216, Figure 9
Pathway figure: Mechanism for postsynaptically expressed PACAP-induced synaptic enhancements in the BLA–CeL projections
